Infection with Mycobacterium tuberculosis

Organism: Homo sapiens
Source: Reactome R-HSA-9635486; GO: biological process involved in interaction with host (GO:0051701)

Infection with Mycobacterium tuberculosis (Mtb) is soon countered by the host's immune system, the organism is however almost never eradicated; ten per cent of infections will develop into "open tuberculosis", while the other ninety per cent become "latent", a state that can persist for decades until loss of immune control. Approximately 25% of the world's population is estimated to harbour latent tuberculosis. Latent infection involves the bacterium being internalized by phagocytes where it stops and counters the innate immune answer (Russell 2011, Russell et al. 2010). When a status-quo is reached, Mtb enters a non-replicating persistent state (Barry et al. 2009, Boshoff & Barry 2005). Weakening of the immune defense sooner or later enables the waking up and multiplication of the bacterium inside the phagocyte, necrosis of the cell, and escape, analogous to the burst of lytic viruses (Repasy 2013).
References, PMID: 15608701, 21349098, 23436998, 19855401, 20466922

Part of: Bacterial Infection Pathways
Sub-pathways:
- Response of Mtb to phagocytosis
- Modulation by Mtb of host immune system
- Latent infection - Other responses of Mtb to phagocytosis
- Escape of Mtb from the phagocyte
- Antimicrobial action and antimicrobial resistance in Mtb

Participating genes (sub-pathways included) (27): ATP6V1H, B2M, CORO1A, CTSG, DUSP16, ENO1, GSK3A, HGS, KPNA1, KPNB1, LTF, MAPK1, MAPK3, MRC1, NOS2, PGK1, RAB5A, RAB7A, RNF213, RPS27A, SFPQ, TLR2, TRIM27, UBA52, UBB, UBC, VPS33B
Mycobacterium tuberculosis H37Rv genes: PPE2, Rv1410c, Rv2895c, Rv3364c, Rv3654c, Rv3655c, ahpC, ahpD, ahpE, aldR, bfr, bfrB, cpnT, dlaT, eis, esxA, esxG, esxH, fgd1, glbN, irtA, irtB, katG, lpdC, lprG, lprM, mscR, msrA, ndkA, oppA, oppB, oppC, oppD, pstS1, ptpA, rpoA, rpoB, rpoC, rpoZ, sapM, secA1, secA2, secD, secE, secF, secG, secY, sodB, sodC, tpx, trxA, trxB
Mycobacterium tuberculosis CDC1551 genes: MT2748, ggt-1, trx-2